Regulon: MOCO_RNA_motif regulon
Species: Thermotoga lettingae TMO
Database: RegPrecise 3
Biological process: Molybdopterin biosynthesis; Molybdenum homeostasis
Effector: Molybdenum
Regulator family: RF01055
Regulog: MOCO_RNA_motif - Thermotogales
Regulator type: RNA regulatory element
Size: 1 genes in 1 operons
Method: comparative genomics reconstruction; positions are relative to the first gene's start codon

Regulated operons:
- rocA. Element: AATTTGAAAACCTCC... at -199 (score 92.6). Genes: rocA (Tlet_1448): Delta-1-pyrroline-5-carboxylate dehydrogenase (EC 1.5.1.12).
